# ADRB3
Organism: Homo sapiens
Identifier: P13945
Protein name: Beta-3 adrenergic receptor

Regulation collected from pathway and interaction resources:
1. ADCYAP1 (Pituitary adenylate cyclase-activating polypeptide) acts on ADRB3 [CellTalkDB, Reactome; PMID 32196115]
2. ADM (Pro-adrenomedullin) acts on ADRB3 [CellTalkDB, Reactome; PMID 32196115]
3. ADM2 (Protein ADM2) acts on ADRB3 [CellTalkDB, Reactome; PMID 32196115]
4. AVP (Vasopressin-neurophysin 2-copeptin) acts on ADRB3 [CellTalkDB, Reactome; PMID 32196115]
5. CALCA (Calcitonin) acts on ADRB3 [CellTalkDB, Reactome; PMID 32196115]
6. CALCA (Calcitonin gene-related peptide 1) acts on ADRB3 [CellTalkDB, Reactome; PMID 32196115]
7. CALCB (Calcitonin gene-related peptide 2) acts on ADRB3 [CellTalkDB, Reactome; PMID 32196115]
8. CGA (Glycoprotein hormones alpha chain) acts on ADRB3 [CellTalkDB, Reactome; PMID 32196115]
9. CRH (Corticotropin-releasing hormone) acts on ADRB3 [CellTalkDB, Reactome; PMID 32196115]
10. DBH+SLC18A1 complex acts on ADRB3 [CellChatDB, CellPhoneDB; PMID 29733063]
11. DBH+SLC18A2 complex acts on ADRB3 [CellChatDB, CellPhoneDB; PMID 29733063]
12. DBH+SLC6A2 complex acts on ADRB3 [CellChatDB, CellPhoneDB; PMID 29733063]
13. FSHB (Follitropin subunit beta) acts on ADRB3 [CellTalkDB, Reactome; PMID 32196115]
14. GCG (Pro-glucagon) acts on ADRB3 [CellTalkDB, Reactome; PMID 32196115]
15. GHRH (Somatoliberin) acts on ADRB3 [CellTalkDB, Reactome; PMID 32196115]
16. GIP (Gastric inhibitory polypeptide) acts on ADRB3 [CellTalkDB, Reactome; PMID 32196115]
17. GNAS (Neuroendocrine secretory protein 55) acts on ADRB3 [CellTalkDB, Fantom5, HPRD, Ramilowski2015, iTALK; PMID 8011597]
18. GNAS (Protein ALEX) acts on ADRB3 [CellTalkDB, Fantom5, HPRD, Ramilowski2015, iTALK; PMID 8011597]
19. GNAS (Guanine nucleotide-binding protein G(s) subunit alpha isoforms short) acts on ADRB3 [CellTalkDB, Fantom5, HPRD, Ramilowski2015, iTALK; PMID 8011597]
20. GNAS (Guanine nucleotide-binding protein G(s) subunit alpha isoforms XLas) acts on ADRB3 [CellTalkDB, Fantom5, HPRD, Ramilowski2015, iTALK; PMID 8011597]
21. IAPP (Islet amyloid polypeptide) acts on ADRB3 [CellTalkDB, Reactome; PMID 32196115]
22. INSL3 (Insulin-like 3) acts on ADRB3 [CellTalkDB, Reactome; PMID 32196115]
23. LHB (Lutropin subunit beta) acts on ADRB3 [CellTalkDB, Reactome; PMID 32196115]
24. NPS (Neuropeptide S) acts on ADRB3 [CellTalkDB, Reactome; PMID 32196115]
25. PNMT+SLC18A1 complex acts on ADRB3 [CellChatDB, CellPhoneDB; PMID 29733063]
26. PNMT+SLC18A2 complex acts on ADRB3 [CellChatDB, CellPhoneDB; PMID 29733063]
27. POMC (Pro-opiomelanocortin) acts on ADRB3 [CellTalkDB, Reactome; PMID 32196115]
28. PTH (Parathyroid hormone) acts on ADRB3 [CellTalkDB, Reactome; PMID 32196115]
29. PTH2 (Tuberoinfundibular peptide of 39 residues) acts on ADRB3 [CellTalkDB, Reactome; PMID 32196115]
30. PTHLH (Parathyroid hormone-related protein) acts on ADRB3 [CellTalkDB, Reactome; PMID 32196115]
31. RLN2 (Prorelaxin H2) acts on ADRB3 [CellTalkDB, Reactome; PMID 32196115]
32. RLN3 (Relaxin-3) acts on ADRB3 [CellTalkDB, Reactome; PMID 32196115]
33. SCT (Secretin) acts on ADRB3 [CellTalkDB, Reactome; PMID 32196115]
34. SRC (Proto-oncogene tyrosine-protein kinase Src) acts on ADRB3 [HPRD, PhosphoPoint; PMID 11013230]
35. TSHB (Thyrotropin subunit beta) acts on ADRB3 [CellTalkDB, Reactome; PMID 32196115]
36. VIP (VIP peptides) acts on ADRB3 [CellTalkDB, Reactome; PMID 32196115]
37. Signalling regulators without a cited paper, each activates ADRB3: DBH [HPMR, Wang]; GRK1, GRK2, GRK3, GRK4, GRK5, GRK6, GRK7 [Wang]
38. Signalling regulators without a cited paper, each acts on ADRB3: PNMT [CellPhoneDB]
39. CEBPA (CCAAT/enhancer-binding protein alpha) induces transcription of ADRB3 [ExTRI, NTNU.Curated; PMID 11024036, 23798383]
40. FOXO1 (Forkhead box protein O1) represses transcription of ADRB3 [ExTRI, GEREDB, NTNU.Curated; PMID 18162510]
41. SHOX2 (Short stature homeobox protein 2) represses transcription of ADRB3 [ExTRI, NTNU.Curated; PMID 23798383]
42. SP1 (Transcription factor Sp1) induces transcription of ADRB3 [DoRothEA-A, HTRI, HTRIdb, TRRUST, DoRothEA confidence A; PMID 11316759]
43. 439260 acts on ADRB3 [Guide2Pharma; PMID 14730417, 14744619, 9131260]
44. 838 acts on ADRB3 [Guide2Pharma; PMID 14730417, 7903415, 8719421]
45. 5816 acts on ADRB3 [Guide2Pharma; PMID 14730417]
46. 9829836 activates ADRB3 [SIGNOR; PMID 20590599]

Intercellular roles and location: cell surface, extracellular, intracellular, plasma membrane, plasma membrane transmembrane, receptor, transmembrane